L-arabinose degradation via L-ribulose in Clostridium acetobutylicum (strain ATCC 824 / DSM 792 / JCM 1419 / IAM 19013 / LMG 5710 / NBRC 13948 / NRRL B-527 / VKM B-1787 / 2291 / W)

Class: Carbohydrate degradation

Sub-pathway: D-xylulose 5-phosphate from L-arabinose (bacterial route)
Step 1 of 3: L-arabinose isomerase 1, gene araA1 (CA_C1342), UniProt Q97JE4, EC 5.3.1.4
  beta-L-arabinopyranose = L-ribulose [RHEA:14821]
  Cofactors: Mn(2+)
  Evidence for the pathway: by sequence model
Step 1 of 3: L-arabinose isomerase 2, gene araA2 (CA_C1346), UniProt Q97JE0, EC 5.3.1.4
  beta-L-arabinopyranose = L-ribulose [RHEA:14821]
  Cofactors: Mn(2+)
  Function: Catalyzes the conversion of L-arabinose to L-ribulose.
  Evidence for the pathway: by sequence model
